hsa-miR-5683
Mus musculus, miRTarBase

Content: experimentally tested microRNA to target interactions; genes are those of the organism named

Weak evidence from HITS-CLIP聽, PMID 24038734 (1):
Plcg2
